CYP4F8 (Homo sapiens): relations recorded in PathBank
The pairs below are inferred automatically from reactions and complexes. Any citations are for those, not for the pair itself.

CYP4F8 catalyses a step that follows the step catalysed by FADS1.
CYP4F8 catalyses a step that precedes the step catalysed by BCHE; CES1; CES2; MINPP1.